# MAP3K8
Organism: Homo sapiens
Modification: phosphorylation
Protein name: Mitogen-activated protein kinase kinase kinase 8

Substrates and sites (the sources may list a subunit or partner of the modifying enzyme):
1. ABL1: Thr735 [PhosphoSite]; Thr754 [HPRD, PhosphoSite, phosphoELM]
2. CDK1: Thr161 [HPRD, PhosphoSite, phosphoELM]
3. CHEK1: Ser345 [HPRD, PhosphoSite, phosphoELM]
4. CREB1: Ser133 [HPRD, PhosphoSite, phosphoELM]
5. EIF4EBP1: Thr70 [HPRD, PhosphoSite, phosphoELM]
6. EIF4G1: Ser1147 [PhosphoSite]; Ser1154 [HPRD, PhosphoSite, phosphoELM]
7. EZR: Thr567 [HPRD, PhosphoSite, phosphoELM]
8. H2BC3: Ser33 [PhosphoSite]
9. IRF3: Ser123 [PhosphoSite]; Ser173 [PhosphoSite]; Ser175 [PhosphoSite]; Thr180 [PhosphoSite]; Ser188 [PhosphoSite]
10. MAP2K1: Ser218 [HPRD, KEA, NCI-PID, PhosphoSite, Reactome, SIGNOR, phosphoELM; PMID 15466476, 7624324, 7731720, 7873542, 7936666, 8131746, 8157000, 8394352, 8621729, 94178255, 8631303]; Ser222 [HPRD, KEA, NCI-PID, PhosphoSite, Reactome, SIGNOR, phosphoELM; PMID 15175348, 15466476, 17192257, 7624324, 7731720, 8039496, 8131746, 8157000, 8394352, 8621729, 94178255, 8631303]; Ser244 [SIGNOR; PMID 8131746]; Ser248 [SIGNOR; PMID 8131746]
11. MAP2K2: Ser222 [HPRD, KEA, PhosphoSite, SIGNOR, phosphoELM; PMID 15466476]; Ser226 [HPRD, KEA, PhosphoSite, SIGNOR, phosphoELM; PMID 15175348, 15466476, 17192257]
12. MAP2K3: Ser218 [HPRD, PhosphoSite, phosphoELM]
13. MAP2K6: Ser207 [HPRD, PhosphoSite, phosphoELM]
14. MAP3K14: Thr559 [HPRD, KEA, PhosphoNetworks, SIGNOR; PMID 11278268, 9742107]
15. MAPK1: Thr185 [KEA; PMID 11971971, 1378617, 15935618, 1712480, 91184134, 9166761]; Tyr187 [KEA; PMID 11971971, 1378617, 15592455, 15935618, 15972258, 16094384, 16153436, 91184134]
16. MAPK3: Thr202 [KEA; PMID 11971971, 15466476, 7687743, 8626767, 93330262]; Tyr204 [KEA; PMID 11971971, 15466476, 16464493, 17081983, 7687743, 7867743, 8626767]
17. MSN: Thr558 [HPRD, PhosphoSite, phosphoELM]
18. NPM1: Thr199 [PhosphoSite]
19. PLCB3: Ser537 [REACH, SIGNOR; PMID 21868363]
20. PLK1: Ser137 [PhosphoSite, RLIMS-P, phosphoELM; PMID 19804365]; Thr210 [HPRD, PhosphoSite, SIGNOR, phosphoELM; PMID 12207013]
21. RDX: Thr564 [HPRD, PhosphoSite, phosphoELM]
22. RPS6KA1: Ser380 [PhosphoSite]; Ser389 [HPRD, PhosphoSite, phosphoELM]